myo-inositol-hexakisphosphate 3-phosphohydrolase
KEGG reaction R03371

Equation:
Phytic acid + H2O <=> D-myo-Inositol 1,2,4,5,6-pentakisphosphate + Orthophosphate

Compounds:
H2O (C00001, H2O)
Orthophosphate (C00009, H3PO4)
Phytic acid (C01204, C6H18O24P6)
D-myo-Inositol 1,2,4,5,6-pentakisphosphate (C04563, C6H17O21P5)

Substrate-product pairs:
Phytic acid / D-myo-Inositol 1,2,4,5,6-pentakisphosphate (RC00078)

Pathways:
Inositol phosphate metabolism (map00562)
Metabolic pathways (map01100)

Enzymes:
multiple inositol-polyphosphate phosphatase (EC 3.1.3.62)
3-phytase (EC 3.1.3.8)

Orthologs:
3-phytase (K01083)

Cross-references:
RHEA: 16992
